One subsystem of iAM_Pb448, a genome-scale metabolic model of Plasmodium berghei: 1 reaction and 3 genes.
The model file names no subsystems; reactions are grouped by the subsystem or pathway that their identifiers have in BiGG, VMH, KEGG or MetaCyc, so a group may be only a fragment of its pathway.

1. Succinate dehydrogenase (ubiquinone)
   Ubiquinone-8 + Succinate <=> Fumarate + Ubiquinol-8  (mitochondria)
   Genes: PBANKA_051820 and PBANKA_142880 and PBANKA_010940
   Rhea 29190, 29189; MetaNetX MNXR99641

Subsystem: TCA cycle;Oxidative phosphorylation